References for The Rotavirus Pore-forming Membrane Fusion Complex (Rotavirus MFC) Family (TC 1.G.19)
============================================================

Denisova, E., W. Dowling, R. LaMonica, R. Shaw, S. Scarlata, F. Ruggeri, and E.R. Mackow. (1999). Rotavirus capsid protein VP5* permeabilizes membranes. J. Virol. 73: 3147-3153.
Dormitzer, P.R., E.B. Nason, B.V. Prasad, and S.C. Harrison. (2004). Structural rearrangements in the membrane penetration protein of a non-enveloped virus. Nature 430: 1053-1058.
Elaid, S., S. Libersou, M. Ouldali, N. Morellet, B. Desbat, I.D. Alves, J. Lepault, and S. Bouaziz. (2014). A peptide derived from the rotavirus outer capsid protein VP7 permeabilizes artificial membranes. Biochim. Biophys. Acta. 1838: 2026-2035.
Gilbert, J.M. and H.B. Greenberg. (1997). Virus-like particle-induced fusion from without in tissue culture cells: role of outer-layer proteins VP4 and VP7. J. Virol. 71: 4555-4563.
Gilbert, J.M. and H.B. Greenberg. (1998). Cleavage of rhesus rotavirus VP4 after arginine 247 is essential for rotavirus-like particle-induced fusion from without. J. Virol. 72: 5323-5327.
Golantsova, N.E., E.E. Gorbunova, and E.R. Mackow. (2004). Discrete domains within the rotavirus VP5* direct peripheral membrane association and membrane permeability. J. Virol. 78: 2037-2044.
Settembre, E.C., J.Z. Chen, P.R. Dormitzer, N. Grigorieff, and S.C. Harrison. (2011). Atomic model of an infectious rotavirus particle. EMBO. J. 30: 408-416.
Zhao, K., Y. Zhang, Z. Yin, L. Tan, M. Juario, H. Zhang, Y. Liu, P. Xu, Q. Zhang, G. Zhao, S. Wang, H. Mao, X. Xu, and C. Hu. (2025). GCRV-II major outer capsid protein VP4 promotes cell apoptosis by VDAC2-mediated calcium pathway facilitation. Int J Biol Macromol 285: 138273.